Class: nuclear hormone receptor

Ligands:
1. RJW100 (agonist; pEC50 6.6; human; PMID 21391689)
2. RJW100 (agonist; pEC50 5.8; human; PMID 31419141)
3. compound 6N [PMID: 31419141] (agonist; pEC50 7.8; human; PMID 31419141)

Target: Liver receptor homolog-1
Family: 5A. Fushi tarazu F1-like receptors
Genes: human NR5A2; mouse Nr5a2; rat Nr5a2